Reaction: 7alpha,12alpha-dihydroxy-3-oxo-5beta-cholan-24-oate (MNXM166689) + H(+) (MNXM1) + NADPH (MNXM738702) = isocholate (MNXM18754) + NADP(+) (MNXM5)
Mass and charge balanced.

The same reaction in each source database:
- MetaCyc: isocholate + NADP+ <= 3-dehydrocholate + NADPH + H+
- Rhea: 7alpha,12alpha-dihydroxy-3-oxo-5beta-cholan-24-oate + NADPH + H(+) = isocholate + NADP(+)
- ModelSEED: NADP + isocholate = NADPH + H+ + 3-dehydrocholate

Names: 3beta-hydroxycholanate 3-dehydrogenase (NADP(+))
EC numbers: 1.1.1.393 (3beta-hydroxycholanate 3-dehydrogenase (NADP(+)))
Source identifiers: MetaCyc RXN-17414, Rhea 47528, ModelSEED rxn42013
MetaNetX MNXR120899
